Platelet interactions with Staphylococcus aureus
Platelets in defense against bacterial pathogens. Michael R. Yeaman. Cell Mol Life Sci. 2010 Feb;67(4):525-544. PMC2809947, F1

Model of platelet interactions with Staphylococcus aureus. Based upon recent evidence, the model illustrates how platelets may sense and respond via parallel pathways that promote anti-staphylococcal host defense. a On the cellular level, interactions with S. aureus evoke: (1) platelet activation via specific receptors; (2) liberation and processing of PMPs and PKs which exert direct microbicidal effects, and (3) secretion of adenosine nucleotides (ADP/ATP) triggering a recursive cascade for activation of adjacent platelets. Note that inhibitors of the purinergic pathway of activation preclude anti-staphylococcal responses. b On the molecular level, specific sense and response pathway components are illustrated. Purinergic agonists such as ADP are known stimulants of strong platelet activation. Thus, degradation of extracellular ADP by apyrase (APY) or the inhibition of P2X or P2Y12 adenosine nucleotide receptors by suramin (SUR; general P2 inhibitor), pyridoxal-5′-phosphonucleotide derivative (PND; high-affinity P2X1 inhibitor), or cangrelor (CNG; high-affinity P2Y12 inhibitor) specifically prevents platelet (PLT) sense and response activation for staphylocidal efficacy. In contrast, antagonism of the P2Y1, phospholipase C (PLC), thromboxane A2 (TXA2), or cyclooxygenase (COX) pathways, or inhibition of the CD41, CD42b, or CD62P platelet adhesin receptors do not impede the sense and response activation of platelets versus S. aureus. Thus, the antistaphylococcal efficacy of platelets involves a self-amplifying, recursive sense and response mechanism: (1) direct or indirect interactions of platelets and S. aureus (SA); (2) platelet activation, via autocrine or intercrine P2X1 or P2Y12 receptor-mediated signal transduction prompting granule mobilization; (3) degranulation and liberation of ADP/ATP from δ-granules; (4) deployment of direct antimicrobial effector molecules (PMPs and PKs) from α-granules; and (5) adenosine nucleotide-mediated activation of adjacent platelets, with the ensuing amplification of antimicrobial responses. Such interactions are likely influenced by platelet-to-S. aureus ratios. In this respect, staphylocidal efficacy appears to involve a threshold platelet ratio to generate and sustain an intercrine platelet cascade required to achieve PMP/PK concentrations for staphylocidal efficacy. Adapted from []
